PAXIP1 (PAX interacting (with transcription-activation domain) protein 1)
Signalling relations curated in SPIKE. Organism: Homo sapiens.

Member of: MLL3/4-COMPASS (complex)
Upstream: TP53BP1 activates (+) PAXIP1 by physical interaction. Recruitment to DNA damage sites. [Munoz 2007, PMID 17690115]
Upstream: ATR regulates (effect not stated) PAXIP1 by phosphorylation. QIN [Mu 2007, PMID 17478428]
Downstream: PAXIP1 activates (+) the regulation of CHEK2 by ATM by transcription regulation, acting on ATM [Munoz 2007, PMID 17690115]
Downstream: PAXIP1 activates (+) the regulation of BRCA1 by ATM by transcription regulation, acting on ATM [Munoz 2007, PMID 17690115]
Downstream: PAXIP1 activates (+) the regulation of TP53 by ATM by physical interaction, acting on ATM [Jowsey 2004, PMID 15456759]
Downstream: PAXIP1 activates (+) TP53BP1 by physical interaction [Wu 2009, PMID 19414588]
Downstream: PAXIP1 activates (+) the regulation of SMC1A by ATM, acting on ATM [Wu 2009, PMID 19414588]
Interacts with: ZBTB8A (IP) [PMID 16189514]; SMAD2 (Y2H) [PMID 15231748]; TP53BP1 (IP) [PMID 14576432, 19414588, 19481982]